Target: RGPD8
Organism: Homo sapiens
Identifier: O14715
Protein name: RANBP2-like and GRIP domain-containing protein 8

Regulation collected from pathway and interaction resources:
Signalling regulators without a cited paper, each acts on RGPD8: CDK1 [PhosphoSite, iPTMnet]
AR (Androgen receptor) regulates transcription of RGPD8 [HTRIdb; PMID 20610535]
FOXP3 (Forkhead box protein P3) regulates transcription of RGPD8 [HTRIdb; PMID 20554955]
Phosphorylation at Ser1275 by CDK1 [PhosphoSite]

Intercellular roles and location: intracellular